A KEGG ortholog group

Reactions catalysed
  Ethylene + Oxygen + NADH + H+ <=> Ethylene oxide + NAD+ + H2O (R05444)
  Vinyl chloride + NADH + H+ + Oxygen <=> Chloroethylene oxide + NAD+ + H2O (R11901)

Pathways
  Chloroalkane and chloroalkene degradation (map00625)
  Metabolic pathways (map01100)
  Microbial metabolism in diverse environments (map01120)

Functional classification
  Enzymes > 1. Oxidoreductases > 1.14  Acting on paired donors, with incorporation or reduction of molecular oxygen > 1.14.13  With NADH or NADPH as one donor, and incorporation of one atom of oxygen into the other donor > 1.14.13.69  alkene monooxygenase

The ortholog described above: alkene monooxygenase beta subunit
KEGG ortholog K22354
Symbol: etnA
EC: 1.14.13.69

Cross-references
  GO: 0018645

References
  Coleman NV and Spain JC. Epoxyalkane: coenzyme M transferase in the ethene and vinyl chloride biodegradation pathways of mycobacterium strain JS60. J Bacteriol 185:5536-45 (2003) doi:10.1128/JB.185.18.5536-5545.2003
